Organism: Homo sapiens
Location: Membrane; Multi-pass membrane protein
General function: Involved in cell surface receptor linked signaling pathway
Specific function: Receptor for Wnt proteins. Most of frizzled receptors are coupled to the beta-catenin (CTNNB1) canonical signaling pathway, which leads to the activation of disheveled proteins, inhibition of GSK-3 kinase, nuclear accumulation of beta-catenin (CTNNB1) and activation of Wnt target genes. Plays a critical role in retinal vascularization by acting as a receptor for Wnt proteins and norrin (NDP). In retina, it can be both activated by Wnt protein-binding, but also by a Wnt-independent signaling via binding of norrin (NDP), promoting in both cases beta-catenin (CTNNB1) accumulation and stimulation of LEF/TCF-mediated transcriptional programs. A second signaling pathway involving PKC and calcium fluxes has been seen for some family members, but it is not yet clear if it represents a distinct pathway or if it can be integrated in the canonical pathway, as PKC seems to be required for Wnt-mediated inactivation of GSK-3 kinase. Both pathways seem to involve interactions with G-proteins. May be involved in transduction and intercellular transmission of polarity information during tissue morphogenesis and/or in differentiated tissues
Domains: Fz (PF01392), Frizzled (PF01534)

## Associated metabolites
Calcium

## Gene Ontology
Component: cell part; membrane
Function: molecular transducer activity; signal transducer activity; receptor activity; transmembrane receptor activity
Process: signaling; signaling pathway; cell surface receptor linked signaling pathway

## References
PMID 14702039, PMID 15489334, PMID 16959974, PMID 9707618, PMID 10544037, PMID 12172548, PMID 15035989

Protein: Frizzled-4 (gene FZD4, UniProt Q9ULV1, HMDBP07700, locus 11q14.2); also called CD344 antigen, Fz-4, FzE4, hFz4